L-arginine degradation via AST pathway in Burkholderia ambifaria (strain ATCC BAA-244 / DSM 16087 / CCUG 44356 / LMG 19182 / AMMD) (Burkholderia cepacia (strain AMMD))

Class: Amino-acid degradation

Sub-pathway: L-glutamate and succinate from L-arginine
Step 2 of 5: N-succinylarginine dihydrolase, gene astB (Bamb_1065), UniProt Q0BGU9, EC 3.5.3.23
  N(2)-succinyl-L-arginine + 2 H2O + 2 H(+) = N(2)-succinyl-L-ornithine + 2 NH4(+) + CO2 [RHEA:19533]
  Function: Catalyzes the hydrolysis of N(2)-succinylarginine into N(2)-succinylornithine, ammonia and CO(2).
  Evidence for the pathway: by sequence model
Step 4 of 5: N-succinylglutamate 5-semialdehyde dehydrogenase, gene astD (Bamb_1064), UniProt Q0BGV0, EC 1.2.1.71
  N-succinyl-L-glutamate 5-semialdehyde + NAD(+) + H2O = N-succinyl-L-glutamate + NADH + 2 H(+) [RHEA:10812]
  Function: Catalyzes the NAD-dependent reduction of succinylglutamate semialdehyde into succinylglutamate.
  Evidence for the pathway: by sequence model
